Reaction: Lovastatin + Lovastatin esterase <-> Enzyme-ligand complex (SABIO-RK)

Penicillium chrysogenum: Carboxylic ester hydrolases (EC 3.1.1), PcEST (B6H6L7). Source: Structural insights into the catalytic mechanism of lovastatin hydrolase (PMID 31839596).
  Lovastatin + Lovastatin esterase => Enzyme-ligand complex